Complex: Cdk5-p39-CaMKII(alpha)-(alpha)actinin1 complex
Species: Rattus norvegicus
Database: CORUM
Description: Since Cdk5r2 from rat was not available in the UniProt database at the time of annotation, the orthologous protein from mouse was used.
Functions: mitotic cell cycle; regulation of cell cycle; intracellular signal transduction; cell migration; neurogenesis; generation of neurons; neuron differentiation; brain development
Disease: Cdk5 might be a potential drug target for the treatment of neurodegenerative diseases.
Cell line: brain
Purification: pull down
Reference: PMID 12223541

Subunits (4):
- Actn1 (actinin, alpha 1): Alpha-actinin-1
- Cdk5r2 (cyclin-dependent kinase 5 regulatory subunit 2): Cyclin-dependent kinase 5 activator
- Camk2a (calcium/calmodulin-dependent protein kinase II alpha): Calcium/calmodulin-dependent protein kinase type II subunit alpha
- Cdk5 (cyclin-dependent kinase 5): Cyclin-dependent-like kinase 5
